ModelSEED biochemistry: EC 1.11.-

5 reactions.

18-Hydroxyoleate + A-LIPID-HYDROPEROXIDE <=> 9,10-Epoxy-18-hydroxystearate + Alcohols
  RXN-1064.c, rxn20994; EC 1.11.-.-; MetaCyc RXN-1064
18-Hydroxyoleate + A-LIPID-HYDROPEROXIDE <=> 9,10-Epoxy-18-hydroxystearate + Alcohols
  RXN-1064.v, rxn20995; EC 1.11.-.-; MetaCyc RXN-1064; obsolete duplicate of rxn20994
Linoleate + cumene hydroperoxide => Vernolic acid + 1-hydroxycumene
  RXN-11670.c, rxn22040; EC 1.11.-.-; MetaCyc RXN-11670
Oleate + A-LIPID-HYDROPEROXIDE <=> cis-9,10-Epoxystearic acid + Alcohols
  RXN-9804.c, rxn25849; EC 1.11.-.-; MetaCyc RXN-9804
Oleate + A-LIPID-HYDROPEROXIDE <=> cis-9,10-Epoxystearic acid + Alcohols
  RXN-9804.v, rxn25850; EC 1.11.-.-; MetaCyc RXN-9804; obsolete duplicate of rxn25849